Compound: 1-Hydroxy-2-methyl-2-butenyl 4-diphosphate
KEGG compound C11811
Also called: (E)-4-Hydroxy-3-methyl-but-2-enyl diphosphate; (E)-4-Hydroxy-3-methylbut-2-en-1-yl diphosphate

[Properties]
* Formula: C5H12O8P2
* Exact mass: 262.0007
* Mol weight: 262.09

[Reactions]
* 1-Hydroxy-2-methyl-2-butenyl 4-diphosphate + 2 Reduced ferredoxin + 2 H+ <=> Isopentenyl diphosphate + 2 Oxidized ferredoxin + H2O (R05884, EC 1.17.7.4)
* Dimethylallyl diphosphate + 2 Oxidized ferredoxin + H2O <=> 1-Hydroxy-2-methyl-2-butenyl 4-diphosphate + 2 Reduced ferredoxin + 2 H+ (R08210, EC 1.17.7.4)
* 2-C-Methyl-D-erythritol 2,4-cyclodiphosphate + 2 Reduced ferredoxin <=> 1-Hydroxy-2-methyl-2-butenyl 4-diphosphate + H2O + 2 Oxidized ferredoxin (R08689, EC 1.17.7.1)
* 1-Hydroxy-2-methyl-2-butenyl 4-diphosphate + H2O + Oxidized flavodoxin <=> 2-C-Methyl-D-erythritol 2,4-cyclodiphosphate + Reduced flavodoxin (R10859, EC 1.17.7.3)

[Pathways]
* Terpenoid backbone biosynthesis (map00900)
* Biosynthesis of terpenoids and steroids (map01062)
* Metabolic pathways (map01100)
* Biosynthesis of secondary metabolites (map01110)

[Modules]
* C5 isoprenoid biosynthesis, non-mevalonate pathway (M00096)

[Classification]
* Lipids > PR  Prenol lipids > PR01 Isoprenoids > PR0101 C5 isoprenoids (hemiterpenes)

[Cross-references]
* PubChem: 13975
* ChEBI: 15664
* LIPIDMAPS: LMPR01010009
* KNApSAcK: C00007567
* PDB-CCD: H6P[PDBj]
* NIKKAJI: J1.669.907A
